Relations of Homo sapiens UNC5A in Comparative Toxicogenomics Database, through Pathway Commons
This database curates links between chemicals and genes. Its gene-to-gene pairs are inferred by rule, often only because both genes are linked to the same chemical, so the cited papers may not show a direct effect.

UNC5A has its expression controlled by NOG [PMID 27188386].
UNC5A is affected by (+)-catechin [PMID 24763279]; 17beta-estradiol [PMID 31614463]; 2-methylcholine [PMID 21179406]; Aflatoxin B2 alpha [PMID 30157460]; CGP 52608 [PMID 28238834]; Resveratrol [PMID 23557933]; acrylamide [PMID 32763439]; aflatoxin B1 [PMID 30157460]; all-trans-retinoic acid [PMID 23724009]; atrazine [PMID 22378314]; benzo[a]pyrene [PMID 27901495, 30157460, 32234424]; benzo[e]pyrene [PMID 30157460]; bisphenol A [PMID 30245210, 31601247, 31715268]; dorsomorphin [PMID 27188386]; lead(0) [PMID 28903495]; methapyrilene [PMID 30157460]; methylmercury chloride [PMID 34089799]; panobinostat [PMID 26272509, 27188386]; paracetamol [PMID 29067470]; phenylmercury acetate [PMID 26272509, 27188386]; propanal [PMID 26079696]; sodium arsenite [PMID 29301061, 35314868]; trichostatin A [PMID 24935251]; valproic acid [PMID 23179753, 25979313, 27188386]; zoledronic acid [PMID 24714768].
UNC5A is in a complex with RORA.